Nfya (MGI:MGI:97316)
Organism: Mus musculus
Type: Gene Ontology causal activity model

Annotated activities:
- Nfya has DNA binding [PMID 15601870]
- Nfya has DNA binding; occurs in liver [PMID 8306889]
- Nfya has DNA-binding transcription factor activity [PMID 12659851]
- Nfya acts causally upstream of or within positive regulation of stem cell proliferation [PMID 22969033]
- Nfya acts causally upstream of or within positive regulation of transcription by RNA polymerase II [PMID 12659851]
- Nfya acts causally upstream of or within regulation of stem cell population maintenance [PMID 22969033]
- Nfya acts causally upstream of or within positive regulation of DNA-templated transcription [PMID 12730328]
- Nfya has protein binding; input Nr5a1 [PMID 12730328]
- Nfya has sequence-specific DNA binding [PMID 1698608]
Other statements:
- Nfya (contributes to transcription cis-regulatory region binding (input Trim61)) [PMID 15516209]
- Nfya (located in nucleus) [PMID 22969033]